Organism: Gallus gallus
Source: PhosphoSitePlus kinase-substrate dataset
Notation: residue and position, then seven residues on each side, with modifiable residues in lower case

Substrates (1):
- EPHB6 (EPH receptor A7): Y594 SKRRETPyTDRLQQy in EphA2_TM (in vitro, human kinase); Y601 yTDRLQQyISTRGLG in EphA2_TM (in vitro, human kinase)

Kinase: FLT3 (fms related tyrosine kinase 3)
